Organism: Acidithiobacillus ferrooxidans (strain ATCC 53993 / BNL-5-31) (Leptospirillum ferrooxidans (ATCC 53993))

Sub-pathway: S-adenosyl-L-methionine from L-methionine
Step 1 of 1: S-adenosylmethionine synthase, gene metK (Lferr_0690), UniProt B5EN11, EC 2.5.1.6
  L-methionine + ATP + H2O = S-adenosyl-L-methionine + phosphate + diphosphate [RHEA:21080]
  Cofactors: Mg(2+), K(+)
  Location: Cytoplasm
  Evidence for the pathway: by sequence model

Pathway: S-adenosyl-L-methionine biosynthesis (amino-acid biosynthesis) in Acidithiobacillus ferrooxidans (strain ATCC 53993 / BNL-5-31) (Leptospirillum ferrooxidans (ATCC 53993)).
